Pathway: (R)-pantothenate biosynthesis
Organism: Persephonella marina (strain DSM 14350 / EX-H1)

Class: Cofactor biosynthesis

Sub-pathway: beta-alanine from L-aspartate
Step 1 of 1: Aspartate 1-decarboxylase, gene panD (PERMA_1512), UniProt C0QRI3, EC 4.1.1.11
  L-aspartate + H(+) = beta-alanine + CO2 [RHEA:19497]
  Cofactors: pyruvate
  Location: Cytoplasm
  Evidence for the pathway: by sequence model
